Myl7 (MGI:MGI:107495)
Organism: Mus musculus
Type: Gene Ontology causal activity model

Annotated activities:
- Myl7 has protein binding; input Dlg4 [PMID 15663482]
- Myl7 has protein binding; input Grin2a [PMID 15663482]
- Myl7 has protein binding; input Grin2b [PMID 15663482]
- Myl7 has protein binding; input Myh10 [PMID 15663482]
- Myl7 has protein binding; input Grin1 [PMID 15663482]
Other statements:
- Myl7 (located in dendritic spine) [PMID 15663482]